Organism: Corynebacterium kroppenstedtii (strain DSM 44385 / JCM 11950 / CIP 105744 / CCUG 35717)

Sub-pathway: S-adenosyl-L-methionine from L-methionine
Step 1 of 1: S-adenosylmethionine synthase, gene metK (ckrop_0984), UniProt C4LIT2, EC 2.5.1.6
  L-methionine + ATP + H2O = S-adenosyl-L-methionine + phosphate + diphosphate [RHEA:21080]
  Cofactors: Mg(2+), K(+)
  Location: Cytoplasm
  Function: Catalyzes the formation of S-adenosylmethionine (AdoMet) from methionine and ATP. The overall synthetic reaction is composed of two sequential steps, AdoMet formation and the subsequent tripolyphosphate hydrolysis which occurs prior to release of AdoMet from the enzyme.
  Evidence for the pathway: by sequence model

Pathway: S-adenosyl-L-methionine biosynthesis (amino-acid biosynthesis) in Corynebacterium kroppenstedtii (strain DSM 44385 / JCM 11950 / CIP 105744 / CCUG 35717).
